Transport systems of one family in the Transporter Classification Database (Putative transport proteins).

has been moved to 8.A.114.1.1

has been moved to 8.A.114.1.2
Substrates: monoatomic dication

has been moved to 8.A.114.1.3
Substrates: calcium(2+), magnesium(2+)

has been moved to 8.A.114.1.4

has been moved to 8.A.114.1.5

has been moved to 8.A.114.1.6

has been moved to 8.A.114.1.7
Substrates: magnesium(2+)

The entry described above is The Huntington-interacting Protein 14 (HIP14) Family (TC 9.B.37).